Organism: Vibrio vulnificus (strain CMCP6)

Sub-pathway: L-serine from 3-phospho-D-glycerate
Step 2 of 3: Phosphoserine aminotransferase, gene serC (VV1_2813), UniProt Q8D900, EC 2.6.1.52
  O-phospho-L-serine + 2-oxoglutarate = 3-phosphooxypyruvate + L-glutamate [RHEA:14329]
  4-(phosphooxy)-L-threonine + 2-oxoglutarate = (R)-3-hydroxy-2-oxo-4-phosphooxybutanoate + L-glutamate [RHEA:16573]
  Cofactors: pyridoxal 5'-phosphate
  Location: Cytoplasm
  Function: Catalyzes the reversible conversion of 3-phosphohydroxypyruvate to phosphoserine and of 3-hydroxy-2-oxo-4-phosphonooxybutanoate to phosphohydroxythreonine.
  Evidence for the pathway: by sequence model

Pathway: L-serine biosynthesis (amino-acid biosynthesis) in Vibrio vulnificus (strain CMCP6).
